Pathway figure: Schematic model for the roles of Lats1‐YAP1 signaling in neuronal apoptosis
Paper: Inhibition of Lats1/p‐YAP1 pathway mitigates neuronal apoptosis and neurological deficits in a rat model of traumatic brain injury. Di Li, et al. CNS Neurosci Ther. 2018 Oct;24(10):906-916. PMC6489728, Figure 6
Candidate Homo sapiens genes, from OCR of the figure and alias matching: CASP9, CASP10, CASP12, CASP14, CASP6, CASP2, CASP1, CASP4, TP53, CASP7, CASP8, LATS1, CASP5, YAP1, CASP3

Caption: Schematic model for the roles of Lats1‐YAP1 signaling in neuronal apoptosis. Lats1 is phosphorylated and activated; in turn, p‐Lats1 phosphorylates the downstream molecule YAP1; and p‐YAP1 is cytoplasmic retention, then the expression levels of P53 and caspase‐3 are upregulated which aggravates neuronal apoptosis following Traumatic brain injury (TBI)
